Misoprostol
organism not stated, Comparative Toxicogenomics Database, MeSH D016595

Interactions in context:
- [L-161982 binds to and results in decreased activity of PTGER4 protein] inhibits the reaction [Misoprostol results in increased susceptibility to Formaldehyde] (PMID 16360148)

Effects on cell and tissue processes:
- Misoprostol results in decreased cell death, in Kidney Tubules, Proximal, Epithelial Cells, Cells, Cultured (PMID 1474766)
